# WRN
Organism: Homo sapiens

Complexes listed under this subunit:
- WRN x2 [PDB; PDB:7xut, PDB:3aaf]
- FEN1-WRN complex: FEN1, WRN [CORUM; PMID 24608430]
- WRN-TRF2 complex: WRN, TERF2 [CORUM, Compleat; PMID 12181313]